rpl7 (ZFIN:ZDB-GENE-030131-8654)
GO-CAM causal activity model. Organism: Danio rerio.

Annotated activities:
- rpl7 acts causally upstream of or within regulation of cell cycle [mutant phenotype: PMID 15138505]